MNXR147841: S-Adenosyl-L-methionine:amine N-methyltransferase

Reaction: S-adenosyl-L-homocysteine + a methylated primary amine = S-adenosyl-L-methionine + Amine
Not balanced or not checked.
Compounds:
- S-adenosyl-L-homocysteine (MNXM1102167; chebi:57856), C14H20N6O5S, charge 0, SMILES NC1=NC=NC2=C1N=CN2[C@@H]1O[C@H](CSCC[C@H]([NH3+])C(=O)[O-])[C@@H](O)[C@H]1O
- a methylated primary amine (MNXM737178; chebi:131823), CH5N*, charge 1, SMILES [*][NH2+]C
- S-adenosyl-L-methionine (MNXM1363767; chebi:59789), C15H23N6O5S, charge 1, SMILES C[S+](CC[C@H]([NH3+])C(=O)[O-])C[C@H]1O[C@@H](N2C=NC3=C2N=CN=C3N)[C@H](O)[C@@H]1O
- Amine (MNXM735860; seedM:cpd11731)
EC numbers: 2.1.1.49 (amine N-methyltransferase)

The same reaction in each source database:
- ModelSEED rxn06248 (S-Adenosyl-L-methionine:amine N-methyltransferase; R02808): S-Adenosyl-L-methionine + Amine = S-Adenosyl-homocysteine + Methylated amine
